MNXR170822: S-methyl-5-thio-D-ribulose 1-phosphate acetaldehyde-lyase (glycerone-phosphate-forming)

Reaction: 2-(methylsulfanyl)acetaldehyde + dihydroxyacetone phosphate = 5-(methylsulfanyl)-D-ribulose 1-phosphate
Mass and charge balanced.
Compounds:
- 2-(methylsulfanyl)acetaldehyde (MNXM115325; chebi:141184), C3H6OS, charge 0, SMILES CSCC=O
- dihydroxyacetone phosphate (MNXM77; chebi:57642), C3H5O6P, charge -2, SMILES O=C(CO)COP(=O)([O-])[O-]
- 5-(methylsulfanyl)-D-ribulose 1-phosphate (MNXM737603; chebi:58548), C6H11O7PS, charge -2, SMILES CSC[C@@H](O)[C@@H](O)C(=O)COP(=O)([O-])[O-]
EC numbers: 4.1.2.62 (5-deoxyribulose 1-phosphate aldolase)

The same reaction in each source database:
- KEGG R12613 (S-methyl-5-thio-D-ribulose 1-phosphate acetaldehyde-lyase (glycerone-phosphate-forming)): S-Methyl-5-thio-D-ribulose 1-phosphate <=> Glycerone phosphate + (2-Methylthio)acetaldehyde
- MetaCyc RXN-21318: S-methyl-5-thio-D-ribulose 1-phosphate => glycerone phosphate + (2-methylsulfanyl)acetaldehyde
- Rhea 56940: 5-(methylsulfanyl)-D-ribulose 1-phosphate = 2-(methylsulfanyl)acetaldehyde + dihydroxyacetone phosphate
